MNXR203731: reaction in the MetaNetX namespace

Reaction: L-lysyl-[protein] (MNXM1091310) + isonicotinate (MNXM5192) = N(6)-isonicotinyl-L-lysyl-[protein] (MNXM1563536) + H2O (WATER)
Not balanced or not checked.
Compounds:
- L-lysyl-[protein] (MNXM1091310; rheaG:9752)
- isonicotinate (MNXM5192; chebi:38186), C6H4NO2, charge -1, SMILES O=C([O-])C1=CC=NC=C1
- N(6)-isonicotinyl-L-lysyl-[protein] (MNXM1563536; rheaG:20155)
- H2O (WATER; mnx:WATER), H2O, charge 0, SMILES [H]O[H]

The same reaction in each source database:
- Rhea 83543: N(6)-isonicotinyl-L-lysyl-[protein] + H2O = isonicotinate + L-lysyl-[protein]
